Curated chemical-gene interactions, Comparative Toxicogenomics Database
Organism: Homo sapiens

The compound analog results in increased expression of mRNA:
- CASP3, CASP8, CASP9, CXCL8, DNM1L, IFNG, IL6, MDH2, SIRT1, SUCLG1, TNF (PMID 35569513)

The compound results in increased expression of mRNA:
- CASP8, CASP9, CXCL8, DNM1L, IFNG, IL6, MDH2, MFN2, OPA1, SIRT1, SUCLG1 (PMID 35569513)

The compound results in increased expression of protein:
- BAX, CDH1, H2AX, TP53 (PMID 35569513)
- CCL2, CXCL8, VEGFA (PMID 20116850)

The compound analog results in increased expression of protein:
- BAX, CDH1, H2AX, TP53 (PMID 35569513)

The compound analog results in decreased expression of mRNA:
- MMP2, MMP9, SLC2A1, SLC2A4 (PMID 35569513)

The compound results in decreased expression of mRNA:
- MMP9, PTGS2, SLC2A1, SLC2A4 (PMID 35569513)

The compound analog results in decreased expression of protein:
- ARAF, BCL2, MMP2 (PMID 35569513)

The compound results in decreased expression of protein:
- BCL2 (PMID 35569513)
- MAPT (PMID 16930453)

The compound analog results in increased cleavage of protein:
- CASP3, CASP9 (PMID 35569513)

The compound results in increased cleavage of protein:
- CASP3, CASP9 (PMID 35569513)

The compound affects the expression of protein:
- CDH2, MMP9 (PMID 35569513)

The compound analog affects the expression of protein:
- CDH2, MMP9 (PMID 35569513)

The compound results in increased secretion of protein:
- CXCL8, TNF (PMID 20848085)

The compound results in increased activity of protein:
- HSF1 (PMID 34170685)

The compound results in increased expression of protein modified form:
- IL6R (PMID 20116850)

The compound analog results in increased phosphorylation of protein:
- RELA (PMID 35569513)

The compound results in increased phosphorylation of protein:
- RELA (PMID 35569513)

Interactions in context:
- Acetylcysteine inhibits the reaction [the compound analog results in increased expression of BAX protein] (PMID 35569513)
- Acetylcysteine inhibits the reaction [the compound results in increased expression of BAX protein] (PMID 35569513)
- SB 203580 inhibits the reaction [the compound analog results in increased expression of BAX protein] (PMID 35569513)
- SB 203580 inhibits the reaction [the compound results in increased expression of BAX protein] (PMID 35569513)
- U 0126 inhibits the reaction [the compound results in increased secretion of CXCL8 protein] (PMID 20848085)
- the compound inhibits the reaction [GSTP1 protein results in increased metabolism of 1-chloro-2,4-dinitrobenzene-glutathione conjugate] (PMID 23769903)
- the compound inhibits the reaction [pregna-4,17-diene-3,16-dione results in decreased activity of NR1H4 protein] (PMID 25257666)
- Acetylcysteine inhibits the reaction [the compound analog results in increased phosphorylation of RELA protein] (PMID 35569513)
- Acetylcysteine inhibits the reaction [the compound results in increased phosphorylation of RELA protein] (PMID 35569513)
- U 0126 inhibits the reaction [the compound results in increased secretion of TNF protein] (PMID 20848085)

Effects on cell and tissue processes:
- the compound analog results in increased apoptotic process, in HeLa Cells (PMID 35569513)
- the compound results in increased apoptotic process, in HeLa Cells (PMID 35569513)
- the compound affects ATP metabolic process, in HeLa Cells (PMID 35569513)
- [the compound affects ATP metabolic process] which results in decreased abundance of Adenosine Triphosphate, in HeLa Cells (PMID 35569513)
- the compound analog affects ATP metabolic process, in HeLa Cells (PMID 35569513)
- [the compound analog affects ATP metabolic process] which results in decreased abundance of Adenosine Triphosphate, in HeLa Cells (PMID 35569513)
- the compound analog results in decreased cell migration, in HeLa Cells (PMID 35569513)
- the compound results in decreased cell migration, in HeLa Cells (PMID 35569513)
- the compound results in decreased cell population proliferation, in Myeloid Cells, Cell Line, Tumor (PMID 20116850)
- the compound results in decreased cell population proliferation, in Skin, Cell Line, Tumor (PMID 18667591)
- Acetylcysteine inhibits the reaction [the compound analog results in decreased cellular metabolic process], in HeLa Cells (PMID 35569513)
- Acetylcysteine inhibits the reaction [the compound results in decreased cellular metabolic process], in HeLa Cells (PMID 35569513)
- the compound analog affects cellular metabolic process, in Cervix Uteri, Epithelial Cells, Cell Line (PMID 35569513)
- the compound analog results in decreased cellular metabolic process, in Cervix Uteri, Cell Line, Tumor (PMID 35569513)
- the compound analog results in decreased cellular metabolic process, in MCF-7 Cells (PMID 35569513)
- the compound analog results in decreased cellular metabolic process, in HT29 Cells (PMID 35569513)
- the compound analog results in decreased cellular metabolic process, in Colon, Cell Line, Tumor (PMID 35569513)
- the compound analog results in decreased cellular metabolic process, in Lung, Cell Line, Tumor (PMID 35569513)
- the compound analog results in decreased cellular metabolic process, in A549 Cells (PMID 35569513)
- the compound analog results in decreased cellular metabolic process, in HeLa Cells (PMID 35569513)
- the compound results in decreased cellular metabolic process, in HeLa Cells (PMID 35569513)
- the compound results in decreased cellular metabolic process, in A549 Cells (PMID 35569513)
- the compound results in decreased cellular metabolic process, in Lung, Cell Line, Tumor (PMID 35569513)
- the compound results in decreased cellular metabolic process, in Colon, Cell Line, Tumor (PMID 35569513)
- the compound results in decreased cellular metabolic process, in HT29 Cells (PMID 35569513)
- the compound results in decreased cellular metabolic process, in MCF-7 Cells (PMID 35569513)
- the compound results in decreased cellular metabolic process, in Cervix Uteri, Cell Line, Tumor (PMID 35569513)
- the compound results in decreased cellular metabolic process, in Cervix Uteri, Epithelial Cells, Cell Line (PMID 35569513)
- the compound results in decreased cellular metabolic process, in Intestine, Large, Epithelial Cells, Cell Line (PMID 35569513)
- the compound results in decreased cellular metabolic process, in HEK293 Cells (PMID 35569513)
- SB 203580 inhibits the reaction [the compound analog results in decreased cellular metabolic process], in HeLa Cells (PMID 35569513)
- SB 203580 inhibits the reaction [the compound results in decreased cellular metabolic process], in HeLa Cells (PMID 35569513)
- the compound results in decreased epithelial to mesenchymal transition, in HeLa Cells (PMID 35569513)
- [the compound affects mitotic cell cycle process] which results in decreased G0 to G1 transition, in HeLa Cells (PMID 35569513)
- the compound affects glutathione metabolic process, in HeLa Cells, Intracellular Space (PMID 35569513)
- [the compound affects glutathione metabolic process] which results in increased abundance of Glutathione, in HeLa Cells, Intracellular Space (PMID 35569513)
- the compound analog affects glutathione metabolic process, in HeLa Cells, Intracellular Space (PMID 35569513)
- [the compound analog affects glutathione metabolic process] which affects the abundance of Glutathione, in HeLa Cells, Intracellular Space (PMID 35569513)
- the compound affects lactate metabolic process, in HeLa Cells (PMID 35569513)
- [the compound affects lactate metabolic process] which results in decreased abundance of Lactic Acid, in HeLa Cells (PMID 35569513)
- the compound analog affects lactate metabolic process, in HeLa Cells (PMID 35569513)
- [the compound analog affects lactate metabolic process] which results in decreased abundance of Lactic Acid, in HeLa Cells (PMID 35569513)
- the compound analog results in decreased mitochondrial DNA replication, in HeLa Cells, Mitochondria (PMID 35569513)
- the compound results in decreased mitochondrial DNA replication, in HeLa Cells, Mitochondria (PMID 35569513)
- the compound affects mitotic cell cycle process, in HeLa Cells (PMID 35569513)
- [the compound affects mitotic cell cycle process] which results in increased mitotic G2 phase, in HeLa Cells (PMID 35569513)
- [the compound affects mitotic cell cycle process] which results in increased mitotic S phase, in HeLa Cells (PMID 35569513)
- the compound analog affects mitotic cell cycle process, in HeLa Cells (PMID 35569513)
- [the compound analog affects mitotic cell cycle process] which results in decreased mitotic S phase, in HeLa Cells (PMID 35569513)
- [the compound analog affects mitotic cell cycle process] which results in increased mitotic G2 phase, in HeLa Cells (PMID 35569513)
- the compound affects reactive oxygen species metabolic process, in HeLa Cells (PMID 35569513)
- [the compound affects reactive oxygen species metabolic process] which results in increased abundance of Reactive Oxygen Species, in HeLa Cells (PMID 35569513)
- the compound analog affects reactive oxygen species metabolic process, in HeLa Cells (PMID 35569513)
- [the compound analog affects reactive oxygen species metabolic process] which results in increased abundance of Reactive Oxygen Species, in HeLa Cells (PMID 35569513)
- the compound affects regulation of mitochondrial membrane potential, in HeLa Cells, Mitochondria (PMID 35569513)
- the compound analog affects regulation of mitochondrial membrane potential, in HeLa Cells, Mitochondria (PMID 35569513)

Compound: Fenbendazole (MeSH D005273)
